Candidate Homo sapiens genes, from OCR of the figure and alias matching: ATG3, RAB6A, RABGAP1, ATG12, ATG9A, ATG7, ATG10, ATG5, ATG13, ATG101, ULK1, ULK2, RB1CC1, KEAP1, TMEM41B, RAB1A

Caption: Negative regulators of NRF2 are found in autophagy. Negative regulators of NRF2 are found in autophagy pathways (red ovals). Signaling pathway diagrams were derived from references .
Paper: Genome-Wide CRISPR Screen Reveals Autophagy Disruption as the Convergence Mechanism That Regulates the NRF2 Transcription Factor. Michael J. Kerins, et al. Mol Cell Biol. 2019 Jul 1;39(13):e00037-19. PMC6580702, F8
Pathway figure: Negative regulators of NRF2 are found in autophagy
